Text mining of the figure suggests these Homo sapiens genes: STAT3, MDM2, SP1

Caption: IL-6 binds to its receptor which then forms a complex with GP130. This leads to activation of JAK kinase, which in turn activates STAT3 and AKT (via the PI3K pathway). Phosphorylation of STAT3 leads to translocation of this molecule to the nucleus where it serves as a transcription factor and induces expression of E3 ubiquitin ligase MDM2. Similarly, IL-6-induced phosphorylation of AKT in HCT-116 (but not HT-1080) cells leads to increased expression of MDM2 levels. Furthermore, p-AKT induces the translocation of cytosolic MDM2 molecules to the nucleus. A primary target of MDM2 is p53; ubiquitination and subsequent degradation of p53 at the MMP-14 promoter allows for transcription factor Sp1 to bind to the MMP-14 gene and increase its expression.
Paper: Interleukin-6 increases matrix metalloproteinase-14 (MMP-14) levels via down-regulation of p53 to drive cancer progression. Jillian M. Cathcart, et al. Oncotarget. 2016 Sep 20;7(38):61107-61120. PMC5308639, F7
Pathway figure: Interleukin-6 increases matrix metalloproteinase-14 (MMP-14) levels via down-regulation of p53 to drive cancer progression
